RHEA:29351: Zn(2+)(in) = Zn(2+)(out)

Left side:
- Zn(2+) [zinc(2+)] (inside): CHEBI:29105; formula Zn, charge 2; SMILES [Zn+2]
Right side:
- Zn(2+) [zinc(2+)] (outside): CHEBI:29105; formula Zn, charge 2; SMILES [Zn+2]
Reaction SMILES (left to right): [Zn+2]>>[Zn+2]
Status: approved, transport across a membrane, chemically balanced.
Cross-references: Reactome R-HSA-437084.3; Reactome R-HSA-437085.3; Reactome R-HSA-442317.3; Reactome R-HSA-442345.3; Reactome R-HSA-442393.3; Reactome R-HSA-442405.3; Reactome R-HSA-442422.3; Reactome R-HSA-9820566.3; EcoCyc RXN0-12; MetaCyc RXN0-12

Enzymes curated in Swiss-Prot (166 proteins, 85 organisms):
- Bordetella bronchiseptica (strain ATCC BAA-588 / NCTC 13252 / RB50) (Alcaligenes bronchisepticus): BB2405, Zinc transporter ZIPB (A0A0H3LM39; experimental; PMID:20876577)
- Candida albicans (strain SC5314 / ATCC MYA-2876) (Yeast): ZRT101, High-affinity zinc transporter ZRT101 (A0A1D8PMR6; physiological direction right-to-left; experimental; PMID:22761575)
- Danio rerio (Zebrafish) (Brachydanio rerio): slc30a7, Zinc transporter 7 (A5PMX1; by similarity); tmem163a, Transmembrane protein 163a (B0UY98; physiological direction left-to-right; by similarity); tmem163b, Transmembrane protein 163b (F2Z4R5; physiological direction left-to-right; by similarity); slc39a5, Zinc transporter ZIP5 (P0DX17; by similarity); slc39a1, Zinc transporter ZIP1 (P59889; physiological direction left-to-right; experimental; PMID:15683366); slc39a9, Zinc transporter ZIP9 (Q5BL29; by similarity); slc39a6, Zinc transporter ZIP6 (Q6L8F3; by similarity); slc39a10, Zinc transporter ZIP10 (Q6PEH9; physiological direction right-to-left; experimental; PMID:18477665); slc39a13, Zinc transporter ZIP13 (Q8AW42; by similarity); slc39a7, Zinc transporter Slc39a7 (Q9PUB8; by similarity)
- Escherichia coli (strain K12): zupT, Zinc transporter ZupT (P0A8H3; experimental; PMID:11790762, PMID:15716430, PMID:20225068, PMID:34793140)
- Gallus gallus (Chicken): SLC30A7, Zinc transporter 7 (Q5MNV6; experimental; PMID:15525635, PMID:15994300, PMID:16636052); SLC39A13, Zinc transporter ZIP13 (Q5ZI20; by similarity); SLC39A9, Zinc transporter ZIP9 (Q5ZIU9; by similarity)
- Homo sapiens (Human): TRPA1, Transient receptor potential cation channel subfamily A member 1 (O75762; experimental; PMID:19202543); SLC39A6, Zinc transporter ZIP6 (Q13433; experimental; PMID:12839489, PMID:18272141, PMID:21422171, PMID:27274087, PMID:30552163, PMID:34394081); SLC39A12, Zinc transporter ZIP12 (Q504Y0; by similarity); SLC39A4, Zinc transporter ZIP4 (Q6P5W5; experimental; PMID:17202136, PMID:22242765, PMID:27321477, PMID:28875161, PMID:31164399, PMID:31914589, PMID:31979155, PMID:33837739, PMID:36473915); SLC30A10, Calcium/manganese antiporter SLC30A10 (Q6XR72; experimental; PMID:22427991, PMID:26728129); SLC39A5, Zinc transporter ZIP5 (Q6ZMH5; by similarity); SLC39A11, Zinc transporter ZIP11 (Q8N1S5; physiological direction right-to-left; by similarity); SLC30A7, Zinc transporter 7 (Q8NEW0; experimental; PMID:15525635, PMID:15994300); TMEM163, Transmembrane protein 163 (Q8TC26; physiological direction left-to-right; experimental; PMID:31697912, PMID:36204728); SLC39A7, Zinc transporter SLC39A7 (Q92504; experimental; PMID:14525538, PMID:15705588, PMID:28205653, PMID:29980658); SLC39A13, Zinc transporter ZIP13 (Q96H72; experimental; PMID:21917916, PMID:23213233); TRPM7, Transient receptor potential cation channel subfamily M member 7 (Q96QT4; by similarity); SLC39A3, Zinc transporter ZIP3 (Q9BRY0; physiological direction left-to-right; by similarity); TRPM6, Transient receptor potential cation channel subfamily M member 6 (Q9BX84; experimental; PMID:16636202); TRPM3, Transient receptor potential cation channel subfamily M member 3 (Q9HCF6; by similarity); SLC39A2, Zinc transporter ZIP2 (Q9NP94; physiological direction right-to-left; experimental; PMID:10681536, PMID:29791142, PMID:30914478); SLC39A9, Zinc transporter ZIP9 (Q9NUM3; experimental; PMID:19420709, PMID:25014355, PMID:28219737); SLC39A1, Zinc transporter ZIP1 (Q9NY26; physiological direction left-to-right; experimental; PMID:11301334, PMID:12888280, PMID:16844077); SLC39A10, Zinc transporter ZIP10 (Q9ULF5; physiological direction right-to-left; experimental; PMID:17359283, PMID:27274087, PMID:30520657)
- Mus musculus (Mouse): Slc39a2, Zinc transporter ZIP2 (G3X943; physiological direction right-to-left; experimental; PMID:14525987); Trpm3, Transient receptor potential cation channel subfamily M member 3 (J9SQF3; experimental; PMID:20401728); Slc39a7, Zinc transporter SLC39A7 (Q31125; experimental; PMID:15705588); Slc30a10, Calcium/manganese antiporter SLC30A10 (Q3UVU3; by similarity); Slc39a12, Zinc transporter ZIP12 (Q5FWH7; experimental; PMID:23716681, PMID:35065654); Slc39a10, Zinc transporter ZIP10 (Q6P5F6; physiological direction right-to-left; by similarity); Slc39a4, Zinc transporter ZIP4 (Q78IQ7; experimental; PMID:12801924, PMID:14612438, PMID:14709598); Slc39a9, Zinc transporter ZIP9 (Q8BFU1; by similarity); Trpa1, Transient receptor potential cation channel subfamily A member 1 (Q8BLA8; by similarity); Slc39a11, Zinc transporter ZIP11 (Q8BWY7; physiological direction right-to-left; experimental; PMID:23643525); Slc39a13, Zinc transporter ZIP13 (Q8BZH0; experimental; PMID:18985159); Slc39a6, Zinc transporter ZIP6 (Q8C145; by similarity); Tmem163, Transmembrane protein 163 (Q8C996; physiological direction left-to-right; by similarity); Trpm6, Transient receptor potential cation channel subfamily M member 6 (Q8CIR4; experimental; PMID:28821869); Trpm7, Transient receptor potential cation channel subfamily M member 7 (Q923J1; experimental; PMID:28696294); Slc39a3, Zinc transporter ZIP3 (Q99K24; physiological direction left-to-right; experimental; PMID:14525987, PMID:15634741, PMID:35169020); Slc39a5, Zinc transporter ZIP5 (Q9D856; experimental; PMID:15322118, PMID:24303081); Slc30a7, Zinc transporter 7 (Q9JKN1; experimental; PMID:12446736); Slc39a1, Zinc transporter ZIP1 (Q9QZ03; physiological direction left-to-right; experimental; PMID:14525987)
- Nitratidesulfovibrio vulgaris (strain ATCC 29579 / DSM 644 / CCUG 34227 / NCIMB 8303 / VKM B-1760 / Hildenborough) (Desulfovibrio vulgaris): zupT, Zinc transporter ZupT (Q72WF3; experimental; PMID:34101092)
- Plasmodium falciparum (isolate 3D7): ZIP1, Zinc transporter ZIP1 (C6KST8; physiological direction right-to-left; experimental; PMID:38163252)
- Pseudomonas aeruginosa (strain ATCC 15692 / DSM 22644 / CIP 104116 / JCM 14847 / LMG 12228 / 1C / PRS 101 / PAO1): cmaX, Divalent cation transporter CmaX (Q9ZIH2; experimental; PMID:34175341)
- Pteropus alecto (Black flying fox): SLC39A4, Zinc transporter ZIP4 (L5KLU7; experimental; PMID:27321477)
- Saccharomyces cerevisiae (strain ATCC 204508 / S288c) (Baker's yeast): ZRC1, Vacuolar zinc transporter ZRC1 (P20107; physiological direction left-to-right; experimental; PMID:11263974); PHO84, Inorganic phosphate transporter PHO84 (P25297; physiological direction right-to-left; experimental; PMID:12923174); COT1, Vacuolar zinc transporter COT1 (P32798; physiological direction left-to-right; curator inference; PMID:9712830); ZRT1, High-affinity zinc transporter ZRT1 (P32804; physiological direction right-to-left; curator inference; PMID:8637895); YKE4, Zinc transporter YKE4 (P40544; curator inference; PMID:16760462); ZRT2, Low-affinity zinc transporter ZRT2 (Q12436; physiological direction right-to-left; curator inference; PMID:8798516)
- Salmonella typhimurium (strain LT2 / SGSC1412 / ATCC 700720): zupT, Zinc transporter ZupT (P67470; experimental; PMID:24430377)
- Akkermansia muciniphila (strain ATCC BAA-835 / DSM 22959 / JCM 33894 / BCRC 81048 / CCUG 64013 / CIP 107961 / Muc): zupT, Zinc transporter ZupT (B2UL32; by sequence model)
- Bos taurus (Bovine): SLC30A7, Zinc transporter 7 (A4IFD7; by similarity); SLC39A13, Zinc transporter ZIP13 (A5D7H1; by similarity); TMEM163, Transmembrane protein 163 (A6QQX9; physiological direction left-to-right; by similarity); SLC39A12, Zinc transporter ZIP12 (Q08E40; by similarity); SLC39A4, Zinc transporter ZIP4 (Q1KZG0; by similarity); SLC39A11, Zinc transporter ZIP11 (Q2YDD4; physiological direction right-to-left; by similarity); SLC39A1, Zinc transporter ZIP1 (Q3SYU3; physiological direction left-to-right; by similarity); SLC39A3, Zinc transporter ZIP3 (Q5E960; physiological direction left-to-right; by similarity)
- Campylobacter jejuni subsp. jejuni serotype O:2 (strain ATCC 700819 / NCTC 11168): zupT, Zinc transporter ZupT (Q9PIN2; by sequence model)
- Canis lupus familiaris (Dog) (Canis familiaris): SLC39A7, Zinc transporter SLC39A7 (Q5TJF6; by similarity)
- Chlorobaculum parvum (strain DSM 263 / NCIMB 8327) (Chlorobium vibrioforme subsp. thiosulfatophilum): zupT, Zinc transporter ZupT (B3QP89; by sequence model)
- Chlorobium chlorochromatii (strain CaD3): zupT, Zinc transporter ZupT (Q3AU90; by sequence model)
- Chlorobium limicola (strain DSM 245 / NBRC 103803 / 6330): zupT, Zinc transporter ZupT (B3ECE6; by sequence model)
- Chlorobium luteolum (strain DSM 273 / BCRC 81028 / 2530) (Pelodictyon luteolum): zupT, Zinc transporter ZupT (Q3B4G1; by sequence model)
- Chlorobium phaeovibrioides (strain DSM 265 / 1930) (Prosthecochloris vibrioformis (strain DSM 265)): zupT, Zinc transporter ZupT (A4SE48; by sequence model)
- Clostridium perfringens (strain 13 / Type A): zupT, Zinc transporter ZupT (Q8XMG8; by sequence model)
- Corynebacterium aurimucosum (strain ATCC 700975 / DSM 44827 / CIP 107346 / CN-1) (Corynebacterium nigricans): zupT, Zinc transporter ZupT (C3PFG5; by sequence model)
- Corynebacterium efficiens (strain DSM 44549 / YS-314 / AJ 12310 / JCM 11189 / NBRC 100395): zupT, Zinc transporter ZupT (Q8FTK0; by sequence model)
- Corynebacterium glutamicum (strain ATCC 13032 / DSM 20300 / JCM 1318 / BCRC 11384 / CCUG 27702 / LMG 3730 / NBRC 12168 / NCIMB 10025 / NRRL B-2784 / 534): zupT, Zinc transporter ZupT (Q8NQK0; by sequence model)
- Desulfosudis oleivorans (strain DSM 6200 / JCM 39069 / Hxd3) (Desulfococcus oleovorans): zupT, Zinc transporter ZupT (A8ZVV7; by sequence model)
- Enterobacter sp. (strain 638): zupT, Zinc transporter ZupT (A4WEI1; by sequence model)
- Escherichia coli (strain 55989 / EAEC): zupT, Zinc transporter ZupT (B7LGI2; by sequence model)
- Escherichia coli (strain ATCC 8739 / DSM 1576 / NBRC 3972 / NCIMB 8545 / WDCM 00012 / Crooks): zupT, Zinc transporter ZupT (B1ISB7; by sequence model)
- Escherichia coli (strain K12 / DH10B): zupT, Zinc transporter ZupT (B1XG45; by sequence model)
- Escherichia coli (strain K12 / MC4100 / BW2952): zupT, Zinc transporter ZupT (C4ZQV8; by sequence model)
- Escherichia coli (strain SE11): zupT, Zinc transporter ZupT (B6I411; by sequence model)
- Escherichia coli (strain SMS-3-5 / SECEC): zupT, Zinc transporter ZupT (B1LF36; by sequence model)
- Escherichia coli O127:H6 (strain E2348/69 / EPEC): zupT, Zinc transporter ZupT (B7UIV3; by sequence model)
- Escherichia coli O139:H28 (strain E24377A / ETEC): zupT, Zinc transporter ZupT (A7ZRS2; by sequence model)
- Escherichia coli O157:H7: zupT, Zinc transporter ZupT (P0A8H5; by sequence model)
- Escherichia coli O157:H7 (strain EC4115 / EHEC): zupT, Zinc transporter ZupT (B5YR85; by sequence model)
- Escherichia coli O17:K52:H18 (strain UMN026 / ExPEC): zupT, Zinc transporter ZupT (B7ND33; by sequence model)
- Escherichia coli O1:K1 / APEC: zupT, Zinc transporter ZupT (A1AFW5; by sequence model)
- Escherichia coli O45:K1 (strain S88 / ExPEC): zupT, Zinc transporter ZupT (B7MAB7; by sequence model)
- Escherichia coli O6:H1 (strain CFT073 / ATCC 700928 / UPEC): zupT, Zinc transporter ZupT (P0A8H4; by sequence model)
- Escherichia coli O6:K15:H31 (strain 536 / UPEC): zupT, Zinc transporter ZupT (Q0TD62; by sequence model)
- Escherichia coli O7:K1 (strain IAI39 / ExPEC): zupT, Zinc transporter ZupT (B7NJQ3; by sequence model)
- Escherichia coli O8 (strain IAI1): zupT, Zinc transporter ZupT (B7LZI9; by sequence model)
- Escherichia coli O81 (strain ED1a): zupT, Zinc transporter ZupT (B7N0I9; by sequence model)
- Escherichia coli O9:H4 (strain HS): zupT, Zinc transporter ZupT (A8A4J6; by sequence model)
- Escherichia fergusonii (strain ATCC 35469 / DSM 13698 / CCUG 18766 / IAM 14443 / JCM 21226 / LMG 7866 / NBRC 102419 / NCTC 12128 / CDC 0568-73): zupT, Zinc transporter ZupT (B7LQB7; by sequence model)
- Lysinibacillus sphaericus (strain C3-41): zupT, Zinc transporter ZupT (B1HYT6; by sequence model)
- Macaca fascicularis (Crab-eating macaque) (Cynomolgus monkey): SLC39A9, Zinc transporter ZIP9 (Q95JP5; by similarity); SLC39A12, Zinc transporter ZIP12 (Q95KA5; by similarity)
- Micropogonias undulatus (Atlantic croaker): slc39a9, Zinc transporter ZIP9 (A0A3Q7ZPG5; curator inference; PMID:25014354)
- Neisseria meningitidis serogroup A / serotype 4A (strain DSM 15465 / Z2491): zupT, Zinc transporter ZupT (Q9JX23; by sequence model)
- Neisseria meningitidis serogroup B (strain ATCC BAA-335 / MC58): zupT, Zinc transporter ZupT (Q9K1H6; by sequence model)
- Neisseria meningitidis serogroup C / serotype 2a (strain ATCC 700532 / DSM 15464 / FAM18): zupT, Zinc transporter ZupT (A1KRK6; by sequence model)
- Oceanobacillus iheyensis (strain DSM 14371 / CIP 107618 / JCM 11309 / KCTC 3954 / HTE831): zupT, Zinc transporter ZupT (Q8ENQ1; by sequence model)
- Pongo abelii (Sumatran orangutan) (Pongo pygmaeus abelii): SLC39A13, Zinc transporter ZIP13 (Q5R6I6; by similarity); SLC39A6, Zinc transporter ZIP6 (Q5R9M9; by similarity); SLC39A9, Zinc transporter ZIP9 (Q5RE57; by similarity); SLC39A7, Zinc transporter SLC39A7 (Q5RFD5; by similarity)
- Rattus norvegicus (Rat): Slc39a4, Zinc transporter ZIP4 (A0JPN2; by similarity); Tmem163, Transmembrane protein 163 (A9CMA6; physiological direction left-to-right; by similarity); Slc39a13, Zinc transporter ZIP13 (Q2M1K6; by similarity); Slc39a9, Zinc transporter ZIP9 (Q3KR82; by similarity); Slc39a6, Zinc transporter ZIP6 (Q4V887; by similarity); Slc30a7, Zinc transporter 7 (Q5BJM8; by similarity); Slc39a3, Zinc transporter ZIP3 (Q5U1X7; physiological direction left-to-right; by similarity); Slc39a7, Zinc transporter SLC39A7 (Q6MGB4; by similarity); Slc39a11, Zinc transporter ZIP11 (Q6P6S2; physiological direction right-to-left; by similarity); Trpa1, Transient receptor potential cation channel subfamily A member 1 (Q6RI86; by similarity); Trpm7, Transient receptor potential cation channel subfamily M member 7 (Q925B3; by similarity)
- Salmonella agona (strain SL483): zupT, Zinc transporter ZupT (B5F683; by sequence model)
- Salmonella arizonae (strain ATCC BAA-731 / CDC346-86 / RSK2980): zupT, Zinc transporter ZupT (A9MPX1; by sequence model)
- Salmonella choleraesuis (strain SC-B67): zupT, Zinc transporter ZupT (Q57JS2; by sequence model)
- Salmonella dublin (strain CT_02021853): zupT, Zinc transporter ZupT (B5FV58; by sequence model)
- Salmonella enteritidis PT4 (strain P125109): zupT, Zinc transporter ZupT (B5QZ27; by sequence model)
- Salmonella gallinarum (strain 287/91 / NCTC 13346): zupT, Zinc transporter ZupT (B5REE9; by sequence model)
- Salmonella heidelberg (strain SL476): zupT, Zinc transporter ZupT (B4TI40; by sequence model)
- Salmonella newport (strain SL254): zupT, Zinc transporter ZupT (B4T660; by sequence model)
- Salmonella paratyphi A (strain AKU_12601): zupT, Zinc transporter ZupT (B5BG02; by sequence model)
- Salmonella paratyphi A (strain ATCC 9150 / SARB42): zupT, Zinc transporter ZupT (Q5PMU9; by sequence model)
- Salmonella paratyphi B (strain ATCC BAA-1250 / SPB7): zupT, Zinc transporter ZupT (A9N5W7; by sequence model)
- Salmonella paratyphi C (strain RKS4594): zupT, Zinc transporter ZupT (C0PYW1; by sequence model)
- Salmonella schwarzengrund (strain CVM19633): zupT, Zinc transporter ZupT (B4TVS2; by sequence model)
- Salmonella typhi: zupT, Zinc transporter ZupT (P67471; by sequence model)
- Schizosaccharomyces pombe (strain 972 / ATCC 24843) (Fission yeast): zhf1, Zinc homeostasis factor 1 (O13918; curator inference; PMID:11886869); zrt1, High-affinity zinc transporter zrt1 (O94639; physiological direction right-to-left; curator inference; PMID:18637840); zip3, Zinc transporter zip3 (Q9UT11; by similarity)
- Shigella dysenteriae serotype 1 (strain Sd197): zupT, Zinc transporter ZupT (Q32BU5; by sequence model)
- Shigella flexneri: zupT, Zinc transporter ZupT (Q7UBJ3; by sequence model)
- Shigella flexneri serotype 5b (strain 8401): zupT, Zinc transporter ZupT (Q0T0L8; by sequence model)
- Shigella sonnei (strain Ss046): zupT, Zinc transporter ZupT (Q3YXK1; by sequence model)
- Stenotrophomonas maltophilia (strain K279a): zupT, Zinc transporter ZupT (B2FM90; by sequence model)
- Stenotrophomonas maltophilia (strain R551-3): zupT, Zinc transporter ZupT (B4SPV6; by sequence model)
- Streptococcus mutans serotype c (strain ATCC 700610 / UA159): zupT, Zinc transporter ZupT (Q8DRY7; by sequence model)
- Sus scrofa (Pig): SLC39A7, Zinc transporter SLC39A7 (Q29175; by similarity)
- Takifugu rubripes (Japanese pufferfish) (Fugu rubripes): slc39a1, Zinc transporter ZIP1 (Q6QQT1; physiological direction left-to-right; by similarity)
- Xanthomonas campestris pv. campestris (strain ATCC 33913 / DSM 3586 / NCPPB 528 / LMG 568 / P 25): zupT, Zinc transporter ZupT (Q8P8Z6; by sequence model)
- Xanthomonas citri pv. citri (strain 306): zupT, Zinc transporter ZupT (Q8PKQ5; by sequence model)
- Xenopus laevis (African clawed frog): slc30a7-a, Zinc transporter 7-A (Q52KD7; by similarity); slc30a7-b, Zinc transporter 7-B (Q6NRI1; by similarity); slc39a9-b, Zinc transporter ZIP9-B (Q6NRM1; by similarity); slc39a9-a, Zinc transporter ZIP9-A (Q6NTL1; by similarity)
- Xenopus tropicalis (Western clawed frog) (Silurana tropicalis): slc39a12, Zinc transporter ZIP12 (A0A6I8PMZ8; by similarity); slc39a3, Zinc transporter ZIP3 (A4IIC5; physiological direction left-to-right; by similarity); slc39a9, Zinc transporter ZIP9 (Q640S1; by similarity); slc30a7, Zinc transporter 7 (Q6P3N9; by similarity)

Literature: PMID:15716430, PMID:11790762, PMID:20225068
